# SWT1
Organism: Homo sapiens
Identifier: Q5T5J6
Protein name: Transcriptional protein SWT1

Regulation collected from pathway and interaction resources:
AR (Androgen receptor) regulates transcription of SWT1 [HTRIdb; PMID 20610535]
FOXP3 (Forkhead box protein P3) regulates transcription of SWT1 [HTRIdb; PMID 20554955]

Intercellular roles and location: intracellular